a medium-chain 2-methyl fatty acyl-CoA (cpd44073) in ModelSEED biochemistry

formula C28H43N7O17P3RS, charge -4; SMILES *CCCCC(C)C(=O)SCCNC(=O)CCNC(=O)[C@H](O)C(C)(C)COP(=O)([O-])OP(=O)([O-])OC[C@H]1O[C@@H](n2cnc3c(N)ncnc32)[C@H](O)[C@@H]1OP(=O)([O-])[O-]

MetaCyc Medium-Chain-2-Me-Fatty-Acyl-CoA

Formed in:
- ATP + CoA + a medium-chain 2-methyl-branched fatty acid <=> PPi + AMP + a medium-chain 2-methyl fatty acyl-CoA (rxn60600)
Consumed in:
- ETF-Oxidized + a medium-chain 2-methyl fatty acyl-CoA <=> ETF-Reduced + a medium-chain (2E)-2-methyl-2-enoyl-CoA (rxn58757)
- Propionyl-CoA + a medium-chain 2-methyl fatty acyl-CoA <=> CoA + a medium-chain 2-methyl-3-oxoacyl-CoA (rxn60129)